Pathway figure: Schematic diagram for signaling regulation of acetylcholinesterase (AChE)
Paper: Role of acetylcholinesterase in lung cancer. Hui-Jun Xi, et al. Thorac Cancer. 2015 Jul;6(4):390-398. PMC4511315, Figure 1
Possible Homo sapiens genes, matched automatically to the figure's text: ACHE, EGF, FGF2

Caption: Schematic diagram for signaling regulation of acetylcholinesterase (AChE). AChE may bind laminin-1 contributing to cell-to-cell recognition. During the early phase of apoptosis, AChE may translocate into the nucleus, and then shuttle to the cytoplasm. In the nucleus, AChE may interact with nuclear proteins, for example, transcriptional co-repressor C-terminal binding protein (CtBP), while in the cytoplasm, AChE may bind to caveolin-1, assisting the interaction of apoptotic protease-activating factor-1 (Apaf-1) and cytochrome C (Cyt C), promoting apoptosis. Anticancer drugs, such as thapsigargin and cisplatin, ZD55-AChE (overexpressed AChE by oncolytic adenoviral vector), could upregulate the expression of AChE, and may promote apoptosis through the c-Jun N-terminal kinase (JNK) pathway, inhibiting phosphatidylinositol-3 kinase (PI3K)/protein kinase B (Akt) and mitogen activated protein kinase (MAPK) signaling pathways while activating glycogen synthase kinase (GSK)-3β, which may suppress cell proliferation. High cytoplasm calcium concentration also upregulated AChE expression, while the intracellular Ca2+ chelator, BAPTA-AM, decreased the AChE level. (a) AChE involved in transforming growth factor (TGF)-β1-induced epithelial-mesenchymal transition (EMT). (b) AChE may associate with anti-angiogenesis. EGF, epidermal growth factor; FGF2, fibroblast growth factor 2; mAchR, muscarinic acetylcholine receptor; nAchR, nicotinic acetylcholine receptor; SP600125, specific inhibitor of stress activated kinases (SAPK)/JNK; TNF-α, tumor necrosis factor α; VEGF, vascular endothelial growth factor.
